Organism: Homo sapiens

Regulation collected from pathway and interaction resources:
1. ATM (Serine-protein kinase ATM) acts on [this gene product] [SPIKE; PMID 17525332]
2. Binding partners, no direction known: DPH3 [HINT, HPRD, HuRI, IntAct, Lit-BM-17, SPIKE; PMID 14980502, 33961781, 32296183, 17145710]; EXOC2 [HINT, HPRD, Lit-BM-17, SPIKE; PMID 12459492, 14980502, 17145710]

Intercellular roles and location: intracellular

Target: SERGEF
Identifier: Q9UGK8
Protein name: Secretion-regulating guanine nucleotide exchange factor